One subsystem of Ankrah2021 - Genome scale metabolic model of Drosophila gut microbe Lactobacillus plantarum (BioModels MODEL2002040006), a genome-scale metabolic model of Lactiplantibacillus plantarum: 1 reaction and 1 gene.

reaction | equation | compartment | EC | gene rule | PMID
Methylthioadenosine nucleosidase | 5-Methylthioadenosine + H2O -> 5-Methylthio-D-ribose + Adenine | cytoplasm | 3.2.2.16, 3.2.2.9 | LpDm1_1490 | -

Subsystem: Arginine metabolism